Regulon: STK regulon
Species: Arabidopsis thaliana
Database: ATRM (Arabidopsis Transcriptional Regulatory Map)
Regulator gene: AT4G09960, K-box region and MADS-box transcription factor family protein

Activated targets (4):
- SEP3 (AT1G24260), K-box region and MADS-box transcription factor family protein: PMID 14555696
- SHP2 (AT2G42830), K-box region and MADS-box transcription factor family protein: PMID 14555696, 16925602
- SHP1 (AT3G58780), K-box region and MADS-box transcription factor family protein: PMID 14555696, 16925602
- AG (AT4G18960), K-box region and MADS-box transcription factor family protein: PMID 14555696, 17110585
